EG12658-MONOMER (cpd29240) in ModelSEED biochemistry

Formed in:
- G7575-MONOMER + MONOMER0-4171 <=> EG12658-MONOMER + MONOMER0-2741 (rxn28668)
Consumed in:
- ATP + EG12658-MONOMER <=> ADP + MONOMER0-4171 (rxn28746)